Pathway: selenocysteinyl-tRNA(Sec) biosynthesis
Organism: Caenorhabditis briggsae

Class: Aminoacyl-tRNA biosynthesis

Sub-pathway: selenocysteinyl-tRNA(Sec) from L-seryl-tRNA(Sec) (archaeal/eukaryal route)
Step 2 of 2: O-phosphoseryl-tRNA(Sec) selenium transferase, gene secs-1, UniProt Q61JN8, EC 2.9.1.2
  O-phospho-L-seryl-tRNA(Sec) + selenophosphate + H2O = L-selenocysteinyl-tRNA(Sec) + 2 phosphate [RHEA:25041]
  Cofactors: pyridoxal 5'-phosphate
  Location: Cytoplasm
  Evidence for the pathway: by similarity
